Reaction: N-acetyl-beta-D-galactosamine + 5-dehydro-4-deoxy-2-O-sulfo-D-glucuronate = 4-deoxy-Delta(4)-beta-D-GlcpA2S-(1->3)-beta-D-GalpNAc + H2O
Mass and charge balanced.

The same reaction in each source database:
- Rhea: 4-deoxy-Delta(4)-beta-D-GlcpA2S-(1->3)-beta-D-GalpNAc + H2O = 5-dehydro-4-deoxy-2-O-sulfo-D-glucuronate + N-acetyl-beta-D-galactosamine

Names: gellan tetrasaccharide unsaturated glucuronosyl hydrolase
EC numbers: 3.2.1.179 (gellan tetrasaccharide unsaturated glucuronosyl hydrolase)
Source identifiers: Rhea 31655
MetaNetX MNXR166719
